Pathway figure: Protein phosphorylation in cell signaling, disease, and the intervention therapy
Paper: Role of protein phosphorylation in cell signaling, disease, and the intervention therapy. Kun Pang, et al. MedComm (2020). 2022 Dec;3(4):e175. PMC9632491, F6
Automatic matches of the figure's words to Homo sapiens gene names (unchecked): MST1, UNK, RASSF1, FLT3, GRB2, EGF, EGFR, SRC, IRS1, IRF9, STAM, ENG, LYN, SYK
Automatic matches of the figure's words to Mus musculus gene names (unchecked): Mst1, Unk, Rassf1, Flt3, Grb2, ras, Braf, Egf, Egfr, Src, Irs1, Irf9, tk, Stam, Eng, pk, Lyn, Syk

Caption: Schematic diagram of protein phosphorylation signaling pathway of tyrosine kinases (TK) group.
